conserved hypothetical protein (PA5115)

Organism: Pseudomonas aeruginosa PAO1
Location: Cytoplasmic
General function: metabolic process
Specific function: methyltransferase activity

Gene Ontology:
Function: methyltransferase activity
Process: metabolic process